Category: Major facilitator superfamily, Feline leukemia virus subgroup C receptor (TC 2.A.1.28.1)
Organism: Homo sapiens
Source: UniProt family, family

Members (2):
FLVCR1, FLVCR2